Naglu (MGI:MGI:1351641)
GO-CAM causal activity model. Organism: Mus musculus.

Annotated activities:
- Naglu acts causally upstream of or within retinal rod cell development [mutant phenotype: PMID 17712420]
- Naglu acts causally upstream of or within locomotor rhythm [mutant phenotype: PMID 17712420]
- Naglu acts causally upstream of or within middle ear morphogenesis [mutant phenotype: PMID 17712420]
- Naglu acts causally upstream of or within cerebellar Purkinje cell layer development [mutant phenotype: PMID 17712420]
- Naglu acts causally upstream of or within lysosome organization [mutant phenotype: PMID 17712420]
- Naglu acts causally upstream of or within inner ear receptor cell development (occurs in organ of Corti) [mutant phenotype: PMID 17712420]